Organism: Pseudomonas aeruginosa PAO1
Source: PAMDB

Proteins:
Arginine:Pyruvate Transaminas, AruH ASPAT (aruH, PA4976); probable pyruvate carboxylase (PA1400)

Metabolites:
Hydrogen ion; ATP; ADP; phosphate; pyruvate; Hydrogen carbonate; oxaloacetate; L-aspartate; alpha-Ketoglutarate; L-glutamate

Pathway: aspartate biosynthesis II (ASPBIO-PWY)